A compound

[Properties]
  Formula: C7H12O2
  Exact mass: 128.0837
  Mol weight: 128.17

[Reactions]
  this compound + CoA + ATP <=> Cyclohexane-1-carbonyl-CoA + AMP + Diphosphate (R05620, EC 6.2.1.-)
  Succinyl-CoA + this compound <=> Succinate + Cyclohexane-1-carbonyl-CoA (R13299, EC 2.3.1.315)
  this compound + 2 Reduced ferredoxin + Oxygen + 2 H+ <=> trans-4-Hydroxycyclohexanecarboxylate + 2 Oxidized ferredoxin + H2O (R13327, EC 1.14.15.40)

[Pathways]
  Benzoate degradation (map00362)
  Metabolic pathways (map01100)
  Microbial metabolism in diverse environments (map01120)

[Modules]
  Benzoate degradation, cyclohexanecarboxylic acid =>pimeloyl-CoA (M00540)

The compound described above: Cyclohexane-1-carboxylate
KEGG compound C09822
Also called: Cyclohexanecarboxylic acid; Hexahydrobenzoic acid

[Cross-references]
  CAS: 98-89-5
  PubChem: 12010
  ChEBI: 36096
  KNApSAcK: C00000334
  PDB-CCD: RXK[PDBj]
  J-GLOBAL: J38.185C
